MNXR160639: Transport of PheAsnMet, Extracellular

Reaction: PMF (MNXM01) [side 1] + Phenylalanyl-Asparaginyl-Methionine (MNXM744831) [side 1] = PMF (MNXM01) [side 2] + Phenylalanyl-Asparaginyl-Methionine (MNXM744831) [side 2]
Mass and charge balanced. Transport between compartments.

The same reaction in each source database:
- BiGG PHEASNMETt (Transport of PheAsnMet, Extracellular): H+ [cytosol] + Phenylalanyl-Asparaginyl-Methionine [cytosol] = H+ [extracellular] + Phenylalanyl-Asparaginyl-Methionine [extracellular]
- VMH PHEASNMETt: h [extracellular] + Phenylalanyl-Asparaginyl-Methionine [extracellular] => h [cytosol] + Phenylalanyl-Asparaginyl-Methionine [cytosol]
